iE2348C_1286: Nitrogen Metabolism
Organism: Escherichia coli O127:H6 str. E2348/69
8 reactions and 13 genes.

- Allantoin + H2O -> Allantoate + H+ in the cytosol. Allantoinase (EC 3.5.2.5), encoded by E2348C_RS02335.
- H+ + NADH + 2 Nitric oxide -> H2O + Nitrous oxide + NAD+ in the cytosol. NADH:flavorubredoxin oxidoreductase (EC 1.7.1.14), encoded by E2348C_RS15915 and E2348C_RS15920.
- NADH + 2 Nitric oxide + 2 O2 -> H+ + NAD+ + 2 Nitrate in the cytosol. Nitric oxide dioxygenase (EC 1.14.12.17), encoded by E2348C_RS15150.
- Nitrate [periplasm] + Ubiquinol-8 [cytosol] -> H2O [periplasm] + Nitrite [periplasm] + Ubiquinone-8 [cytosol]. Nitrate reductase (Ubiquinol-8), encoded by (napB [E2348C_RS12585] and E2348C_RS12600) and E2348C_RS12580 and E2348C_RS12595 and E2348C_RS12590.
- 2 H+ [periplasm] + Nitrite [periplasm] + 3 Ubiquinol-8 [cytosol] -> 2 H2O [periplasm] + Ammonium [periplasm] + 3 Ubiquinone-8 [cytosol]. Nitrite Reductase (Ubiquinole-8, periplasm), encoded by E2348C_RS23645 and E2348C_RS23650 and E2348C_RS23655 and E2348C_RS23660.
- 2 H+ [periplasm] + 3 Menaquinol 8 [cytosol] + Nitrite [periplasm] -> 2 H2O [periplasm] + 3 Menaquinone 8 [cytosol] + Ammonium [periplasm]. Nitrite Reductase (Menaquinole-8, periplasm), encoded by E2348C_RS23645 and E2348C_RS23650 and E2348C_RS23655 and E2348C_RS23660.
- Menaquinol 8 [cytosol] + Nitrate [periplasm] -> H2O [periplasm] + Menaquinone 8 [cytosol] + Nitrite [periplasm]. Nitrate reductase (Menaquinol-8) (periplasm) (EC 1.7.99.4), encoded by (napB [E2348C_RS12585] and E2348C_RS12600) and E2348C_RS12580.
- NADPH + 2 Nitric oxide + 2 O2 -> H+ + NADP+ + 2 Nitrate in the cytosol. Nitric oxide dioxygenase (EC 1.14.12.17), encoded by E2348C_RS15150.

Genes: E2348C_RS02335, E2348C_RS15915, E2348C_RS15920, E2348C_RS15150, napB, E2348C_RS12600, E2348C_RS12580, E2348C_RS12595, E2348C_RS12590, E2348C_RS23645, E2348C_RS23650, E2348C_RS23655, E2348C_RS23660